# BCL7A
Type: protein
Organism: Homo sapiens
Identifier: Q4VC05
Protein name: B-cell CLL/lymphoma 7 protein family member A

Targets:
- BCL7A is a component of Embryonic stem cell-specific SWI/SNF (complex). PMID 19279220
- BCL7A is a component of GBAF (complex). PMID 30397315